A compound

## Properties
- Formula: C3H6O3
- Exact mass: 90.0317
- Mol weight: 90.08

The compound described above: Glyceraldehyde
KEGG compound C02154
Also called: 2,3-Dihydroxypropionaldehyde; 2,3-Dihydroxypropanal; Glycerose; Aldotriose

## Cross-references
- CAS: 367-47-5
- PubChem: 5231
- ChEBI: 5445
- KNApSAcK: C00007413
- NIKKAJI: J5.790H
